Organism: Rattus norvegicus

Receptors in cell-cell communication lists:
Cntnap1 (Contactin-associated protein 1): listed by ConnectomeDB2025; inferred from the human pair; PMID 31501903
Nrcam (Neuronal cell adhesion molecule): listed by ConnectomeDB2025; PMID 8922386, 9321706

Ligand: Nfasc
Protein name: Neurofascin